Ortholog: SprT protein
KEGG ortholog K02742
Symbol: sprT

Functional classification:
- KEGG Orthology (KO) > Not Included in Pathway or Brite > Poorly characterized > General function prediction only

Genes in model organisms:
- Escherichia coli K-12 MG1655: yggI
- Pseudomonas aeruginosa PAO1: PA1189

Cross-references:
- COG: COG3091
